Candidate Homo sapiens genes, from OCR of the figure and alias matching: MYOG, MYMK, RAC1
Candidate Mus musculus genes, from OCR of the figure and alias matching: Myog, Ryr3, Mymk, Rac1

Caption: Schematic representation of the ERK1/2-CaMKII secondary fusion pathwaySchematic of the ERK-CaMKII signaling pathway during myoblast differentiation and fusion: (1) In proliferating myoblasts ERK1/2 suppresses MYOG and p21/p27 activation. (2) Upon ERK1/2 inhibition, p21/p27 are expressed and cells exit the cell cycle; simultaneously, MYOG is upregulated and cells differentiate. (3) During the differentiation process, ERK1/2 inhibition results in reduced phosphoinhibition of RXR leading to RYR1/3 upregulation and accumulation in early myotubes. RYR activity promotes in Ca2+-dependent CaMKII activation and CaMKII-dependent myotube driven asymmetric fusion, likely through CaMKII regulation of MYMK and Rac1.
Paper: ERK1/2 inhibition promotes robust myotube growth via CaMKII activation resulting in myoblast-to-myotube fusion. Tamar Eigler, et al. Dev Cell. 2021 Dec 20;56(24):3349-3363.e6. PMC8693863, F7
Pathway figure: ERK1/2 inhibition promotes robust myotube growth via CaMKII activation resulting in myoblast-to-myotube fusion
